Arabinogalactan
KEGG compound C00569
Also called: Arabinogalactoglycan

[Pathways]
* Arabinogalactan biosynthesis - Mycobacterium (map00572)
* Metabolic pathways (map01100)

[Cross-references]
* CAS: 9036-66-2
* PubChem: 3848
* NIKKAJI: J2.526.955A
